Organism: Mus musculus
Source: PhosphoSitePlus regulatory sites

Modified sites with a known effect (7):
- Y336 phosphorylation: SCLNPVLyAFLDENF | domain 7tm_1 | function: activity, induced | process: signaling pathway regulation | note: adenylyl cyclase activity increased; Grb/SOS/Ras-Raf1 pathway for conversion of Gi/Go-coupled receptor into RTK | PMID 24061856
- S363 phosphorylation: STIEQQNsARIRQNT | function: receptor recycling, induced | PMID 25801029; 31575621
- T370 phosphorylation: SARIRQNtREHPSTA | function: receptor internalization, induced; receptor desensitization, induced; molecular association, regulation; receptor recycling, induced | process: endocytosis, induced; signaling pathway regulation | protein binding: ARRB2 (induced) | note: regulates B-arrestin signaling | PMID 21449911; 22725608; 25801029; 30018083; 32234959
- S375 phosphorylation: QNTREHPsTANTVDR | function: receptor internalization, induced; receptor desensitization, induced; molecular association, regulation; phosphorylation | process: endocytosis, induced; signaling pathway regulation | protein binding: ARRB2 (induced) | note: regulates B-arrestin signaling | PMID 21449911; 21868358; 22725608; 23239825; 24629717; 30018083; 32234959
- T376 phosphorylation: NTREHPStANTVDRT | function: receptor internalization, induced; molecular association, regulation | process: endocytosis, induced; signaling pathway regulation | protein binding: ARRB2 (induced) | note: regulates B-arrestin signaling; endocytosis of MOR-1 | PMID 21868358; 23239825; 30018083; 32234959
- T379 phosphorylation: EHPSTANtVDRTNHQ | function: receptor desensitization, induced; receptor internalization, induced; molecular association, regulation | process: endocytosis, induced; signaling pathway regulation | protein binding: ARRB2 (induced) | note: regulates B-arrestin signaling | PMID 21868358; 23239825; 30018083; 32234959
- T394 phosphorylation: LENLEAEtAPLP___ | function: receptor internalization, induced; receptor desensitization, induced | note: tolerance in both opioid analgesia and opioid reward | PMID 27707973

Protein: Oprm1 (opioid receptor, mu 1)
Protein type: GPCR, family 1; Membrane protein, integral; Membrane protein, multi-pass; Receptor, GPCR
UniProt: P42866
